RHEA:78239: D-allo-threonine + O2 + H2O = (R)-3-hydroxy-2-oxobutanoate + H2O2 + NH4(+)

Left side:
- D-allo-threonine [D-allothreonine zwitterion]: CHEBI:58645; formula C4H9NO3, charge 0; SMILES C[C@@H](O)[C@@H]([NH3+])C(=O)[O-]
- O2 [dioxygen]: CHEBI:15379; formula O2, charge 0; SMILES O=O
- H2O [water]: CHEBI:15377; formula H2O, charge 0; SMILES O
Right side:
- (R)-3-hydroxy-2-oxobutanoate: CHEBI:228257; formula C4H5O4, charge -1; SMILES C[C@@H](O)C(=O)C(=O)[O-]
- H2O2 [hydrogen peroxide]: CHEBI:16240; formula H2O2, charge 0; SMILES OO
- NH4(+) [ammonium]: CHEBI:28938; formula H4N, charge 1; SMILES [NH4+]
Reaction SMILES (left to right): C[C@@H](O)[C@@H]([NH3+])C(=O)[O-].O=O.[H]O[H]>>C[C@@H](O)C(=O)C(=O)[O-].[H]OO[H].[H][N+]([H])([H])[H]
Status: approved, chemically balanced.
Gene Ontology function: GO:0003884 D-amino-acid oxidase activity
Specific form of: a D-alpha-amino acid + O2 + H2O = a 2-oxocarboxylate + H2O2 + NH4(+) (RHEA:21816)

Literature: PMID:31420577
